Caption: Overview of metabolic changes in C. thermocellum ΔhydGΔech . When hydrogenases were inactivated (red X), flux to ethanol increased. Further, the alcohol dehydrogenase mutated, allowing use of NADPH as a cofactor for ethanol production (red pathway). Simultaneously, fluxes to H2, lactate, and acetate decreased or were eliminated (gray pathways).
Paper: Elimination of hydrogenase active site assembly blocks H2 production and increases ethanol yield in Clostridium thermocellum. Ranjita Biswas, et al. Biotechnol Biofuels. 2015;8:20. PMC4355364, F5
Pathway figure: Overview of metabolic changes in C
